7-demethylsiderin (cpd38765) in ModelSEED biochemistry

formula C11H10O4, charge 0; SMILES COc1cc(=O)oc2cc(O)cc(C)c12; InChIKey UMLNUFLSRYJZFA-UHFFFAOYSA-N

Synonyms: 4-methoxy-5-methyl-7-hydroxycoumarin; 7-hydroxy-4-methoxy-5-methyl-2H-1-benzopyran-2-one; 7-hydroxy-4-methoxy-5-methyl-2H-chromen-2-one

ChEBI 145991

Consumed in:
- NADPH + O2 + 2 7-demethylsiderin => 2 H2O + NADP + orlandin (rxn55333)
- NADPH + O2 + 2 7-demethylsiderin => 2 H2O + NADP + desertorin A (rxn55334)